A KEGG ortholog group

## Functional classification
KEGG Orthology (KO) > Brite Hierarchies > Protein families: genetic information processing > Transcription factors
Transcription factors > Prokaryotic type > Helix-turn-helix > AraC family

Name of this ortholog: AraC family transcriptional regulator, positive regulator of tynA and feaB
KEGG ortholog K14063
Symbol: feaR

## Genes in model organisms
Escherichia coli K-12 MG1655: feaR

## Cross-references
COG: COG2207

## References
Zeng J and Spiro S. Finely tuned regulation of the aromatic amine degradation pathway in Escherichia coli. J Bacteriol 195:5141-50 (2013) doi:10.1128/JB.00837-13
